MNXR118317: reaction in the MetaNetX namespace

Reaction: (13S,14R)-13-O-Acetyl-1,8-dihydroxy-cis-N-methylcanadine (MNXM114453) = 3-O-acetyl-4'-O-demethylpapaveroxine (MNXM114541) + H(+) (MNXM1)
Mass and charge balanced.
Compounds:
- (13S,14R)-13-O-Acetyl-1,8-dihydroxy-cis-N-methylcanadine (MNXM114453; keggC:C21589), C23H26NO8, charge 1, SMILES COC1=CC=C2C(=C1OC)C(O)[N@+]1(C)CCC3=C(C(O)=C4OCOC4=C3)[C@@H]1[C@H]2OC(C)=O
- 3-O-acetyl-4'-O-demethylpapaveroxine (MNXM114541; chebi:141643), C23H25NO8, charge 0, SMILES COC1=C(OC)C(C=O)=C([C@H](OC(C)=O)[C@H]2C3=C(O)C4=C(C=C3CCN2C)OCO4)C=C1
- H(+) (MNXM1; mnx:PROTON), H, charge 1, SMILES [H+]

The same reaction in each source database:
- KEGG R11691: (13S,14R)-13-O-Acetyl-1,8-dihydroxy-cis-N-methylcanadine <=> 4'-O-Desmethyl-3-O-acetylpapaveroxine + H+
- MetaCyc RXN-13809: (13S,14R)-13-O-acetyl-1,8-dihydroxy-cis-N-methylcanadine => 3-O-acetyl-4'-O-demethylpapaveroxine + H+
- Rhea 57392: (13S,14R)-13-O-acetyl-1,8-dihydroxy-N-methylcanadine = 3-O-acetyl-4'-O-demethylpapaveroxine + H(+)
- ModelSEED rxn44387: (13S,14R)-13-O-acetyl-1,8-dihydroxy-N-methylcanadine = 3-O-acetyl-4'-O-demethylpapaveroxine
